A KEGG ortholog group

Functional classification
KEGG Orthology (KO) > Brite Hierarchies > Protein families: signaling and cellular processes > Domain-containing proteins not elsewhere classified
Domain-containing proteins not elsewhere classified > Other domain-containing proteins > RUN domain-containing proteins

This ortholog is RUN domain-containing protein 1.
KEGG ortholog K24786
Symbol: RUNDC1

Genes in model organisms
Homo sapiens (human): RUNDC1
Mus musculus (house mouse): Rundc1
Drosophila melanogaster (fruit fly): CG3703
Caenorhabditis elegans (nematode): rund-1
Rattus norvegicus (rat): Rundc1
Danio rerio (zebrafish): rundc1

References
Llanos S et al. A high-throughput loss-of-function screening identifies novel p53 regulators. Cell Cycle 5:1880-5 (2006) doi:10.4161/cc.5.16.3140
